Candidate Homo sapiens genes, from OCR of the figure and alias matching: ABAT, ALDH5A1

Caption: GABA metabolic pathway
Paper: Succinic semialdehyde dehydrogenase deficiency: Lessons from mice and men. P. L. Pearl, et al. J Inherit Metab Dis. ;32(3):343-352. PMC2693236, F1
Pathway figure: GABA metabolic pathway
